Plant polyketide biosynthetic pathway and condensation reactions for three A
Cloning of three Alnus sieboldiana type III polyketide synthases and formation of polyketides in recombinant Escherichia coli using cinnamic acid analogs as substrates. Konosuke Takemoto, et al. Heliyon. 2024 Mar 30;10(6). PMC10950652, F4

Plant polyketide biosynthetic pathway and condensation reactions for three A. sieboldiana PKSIIIs. A, B, and C indicate the reaction pathways catalyzed by AsPKSIII1, AsPKSIII2, and AsPKSIII3, respectively. In the case of low detection levels of chalcones compared to triketide pyrones in the in vivo assay, the alphabet is shown in blue lowercase letters for the third malonyl-CoA condensation reaction pathway by CHS
